Selenodiglutathione (cpd20131) in ModelSEED biochemistry

formula C20H30N6O12S2Se, charge -2, mass 691.0; SMILES [NH3+][C@@H](CCC(=O)N[C@@H](CS[Se]SC[C@H](NC(=O)CC[C@H]([NH3+])C(=O)[O-])C(=O)NCC(=O)[O-])C(=O)NCC(=O)[O-])C(=O)[O-]; InChIKey GJEZZQVPWMCGSB-BJDJZHNGSA-L

Synonyms: GSSeSG; GSSeSG(2-)

KEGG C18870; MetaCyc CPD-13908; ChEBI 71259

Formed in:
- 4 GSH + 2 H+ + Selenite => 3 H2O + Oxidized glutathione + Selenodiglutathione (rxn16208)
Consumed in:
- GSH + Selenodiglutathione <=> Oxidized glutathione + Glutathioselenol (rxn16209)
- NADPH + H+ + Selenodiglutathione <=> NADP + GSH + Glutathioselenol (rxn23213)
- 3 H2O + Selenodiglutathione => 4 GSH + 2 H+ + Selenite (rxn43099)